Reaction: Dag hs 18 2 20 4 + ATP = Pa hs 18 2 20 4 + ADP
Not balanced or not checked.

The same reaction in each source database:
- BiGG: ATP C10H12N5O13P3 + Dag hs 18 2 20 4[c] = ADP C10H12N5O10P2 + H+ + Pa hs 18 2 20 4[c]

Names: DAGK hs 18 2 20 4

Source identifiers: BiGG DAGK_hs_18_2_20_4
MetaNetX MNXR97129
